2-C-methyl-D-erythritol 4-phosphate cytidylyltransferase (gene ISPD, UniProt Q8G7E2, HMDBP12192); also called 4-diphosphocytidyl-2C-methyl-D-erythritol synthase, MEP cytidylyltransferase, MCT

Organism: Bifidobacterium longum NCC2705
EC: 2.7.7.60
Specific function: Catalyzes the formation of 4-diphosphocytidyl-2-C-methyl-D-erythritol from CTP and 2-C-methyl-D-erythritol 4-phosphate (MEP).
Domains: IspD (PF01128)

Pathways
Biosynthesis of secondary metabolites (map01110); isopentenyl diphosphate biosynthesis via DXP pathway; Terpenoid backbone biosynthesis (map00900)

Associated metabolites
2-C-Methyl-D-erythritol

Gene Ontology
Biological process: terpenoid biosynthetic process; isopentenyl diphosphate biosynthetic process, methylerythritol 4-phosphate pathway
Molecular function: 2-C-methyl-D-erythritol 4-phosphate cytidylyltransferase activity

References
PMID 12381787